Cyclic AMP
Canis lupus familiaris, Comparative Toxicogenomics Database, MeSH D000242

Interactions in context:
- pyridoxal phosphate-6-azophenyl-2',4'-disulfonic acid inhibits the reaction [[Uridine Triphosphate results in increased activity of P2RY2 protein] which results in increased abundance of Cyclic AMP] (PMID 10604969)
- [Uridine Triphosphate results in increased activity of P2RY2 protein] which results in increased abundance of Cyclic AMP (PMID 10604969)
